Compound: Pyridinium-3,5-bisthiocarboxylate mononucleotide
KEGG compound C21767
Also called: P2TMN; Pyridin-1-ium-3,5-bisthiocarboxylate mononucleotide

Properties
* Formula: C12H15NO9PS2
* Exact mass: 411.9926
* Mol weight: 412.36

Reactions
* Ni(II)-pyridinium-3,5-bisthiocarboxylate mononucleotide <=> Pyridinium-3,5-bisthiocarboxylate mononucleotide + Nickel(2+) (R11921, EC 4.99.1.12)
* [Protein]-S-[1-(5-O-phosphono-beta-D-ribofuranosyl)-5-(sulfanylcarbonyl)pyridin-1-ium-3-carbonyl]-L-cysteine <=> [Protein]-dehydroalanine + Pyridinium-3,5-bisthiocarboxylate mononucleotide (R12065, EC 4.4.1.37)
* [Protein]-L-cysteine + Pyridinium-3-carboxy-5-thiocarboxylic acid mononucleotide + ATP + Reduced acceptor <=> [Protein]-L-cysteine + Pyridinium-3,5-bisthiocarboxylate mononucleotide + AMP + Diphosphate + Acceptor (R13532, EC 4.4.1.45)
* [Protein]-L-cysteine + 1-(5-O-Phospho-beta-D-ribofuranosyl)-5-(sulfanylcarbonyl)pyridin-1-ium-3-carbonyl adenylate + Reduced acceptor <=> [Protein]-L-cysteine + Pyridinium-3,5-bisthiocarboxylate mononucleotide + AMP + Acceptor (R13533, EC 4.4.1.45)

Cross-references
* PubChem: 354264358
